Pathway figure: Failed Power Plant turns into Mass Murder: New Insight on Mitochondrial Cardiomyopathy
Paper: Failed Power Plant turns into Mass Murder: New Insight on Mitochondrial Cardiomyopathy. Chi Fung Lee, et al. Circ Res. ;122(1):11-13. PMC5757239, F1

Caption: Cardiac development involves proliferation of cardiomyocytes (CM) from fetal stage throughout the early postnatal period. The maturation of CM involves increases in cell size, development of sarcomere structure and contractile apparatus, and maturation of mitochondria. Zhang et al have identified that inactivation of Tfam, a nuclear-encoded protein that controls mitochondrial DNA transcription and replication, causes mitochondrial dysfunction and embryonic lethality associated with myocardial hypoplasia. Mitochondrial dysfunction triggers excessive reactive oxygen species (ROS) production and consequently activation of the DNA damage response (DDR) pathway, which inhibits CM proliferation during prenatal and early postnatal periods. ROS scavenging or DDR inhibition by mito-TEMPO and WEE1 inhibitor, respectively, rescues the proliferation arrest. Increased ROS and reduced ATP level, due to impaired mitochondrial function, lead to diminished contractility of mature CMs.
